Reaction: (E)-4-coumaroyl-CoA + kaempferol 3-O-beta-D-glucosyl-(1->2)-glucosyl-(1->2)-beta-D-glucoside = kaempferol 3-O-[6-(4-coumaroyl)-beta-D-glucosyl-(1->2)-glucosyl-(1->2)-beta-D-glucoside + CoA
Mass and charge balanced.

The same reaction in each source database:
- MetaCyc: (E)-4-coumaroyl-CoA + kaempferol 3-O-beta-D-glucosyl-(1->2)-glucosyl-(1->2)-beta-D-glucoside => kaempferol 3-O-[6-(4-coumaroyl)-beta-D-glucosyl-(1->2)-glucosyl-(1->2)-beta-D-glucoside + coenzyme A
- ModelSEED: 4-Coumaroyl-CoA + kaempferol 3-O-beta-D-glucosyl-(1->2)-glucosyl-(1->2)-beta-D-glucoside = CoA + kaempferol 3-O-[6-(4-coumaroyl)-beta-D-glucosyl-(1->2)-glucosyl-(1->2)-beta-D-glucoside

Names: RXN-8291.c; flavonol-3-O-triglucoside O-coumaroyltransferase
EC numbers: 2.3.1.173 (flavonol-3-O-triglucoside O-coumaroyltransferase)
Source identifiers: MetaCyc RXN-8291, ModelSEED rxn24759
MetaNetX MNXR122229
